Data on one enzyme class from the literature (BRENDA) (part 1 of 14)

Enzyme: EC 5.2.1.8: peptidylprolyl isomerase.
Protein:
- Sus scrofa, Escherichia coli, Escherichia coli B / ATCC 11303, Neurospora crassa, Bos taurus, Homo sapiens, Rattus norvegicus, Gallus gallus, Saccharomyces cerevisiae, Legionella pneumophila, Plasmodium falciparum, Zea mays, Mus musculus, Geobacillus stearothermophilus, Dickeya chrysanthemi, Bacillus subtilis, Mycoplasma genitalium, Pisum sativum, Caenorhabditis elegans, Cricetulus griseus, Arabidopsis thaliana, Methanothermococcus thermolithotrophicus, Vicia faba, Brassica napus, Oryctolagus cuniculus, Streptococcus pneumoniae, Neisseria gonorrhoeae, Bordetella pertussis, Xenopus laevis, Escherichia coli AB2847, Bacillus subtilis IH8478, Escherichia coli B/E1, Methanothermococcus thermolithotrophicus DSM 2095, Vibrio anguillarum, Vibrio anguillarum O1 [Fischer 1985, Bächinger 1987, Lang 1987, Takahashi 1989, Fischer 1984, Fischer 1989a, Davis 1989, Tropschug 1988, Fischer 1989b, Harding 1986, Lung-Nan 1988, Schutkowski 1995, Levy 1991, Bose 1992, Zeng 1998, Huss 1996, Zydowsky 1992a, Haendler 1989, Schmidt 1996, McLaughlin 1992, Kofron 1992, Holzman 1991, Bergsma 1991, Thalhammer 1992, Compton 1992]
- further papers [Hirtzlin 1995, Sheldon 1996, Bose 1994, Connern 1992, Liu 1990a, Liu 1990b, Vajdos 1997, Ke 1994, Mikol 1993, Ke 1993, Pflugl 1993, Ke 1991, Kallen 1991, Zurini 1990, Heald 1990, Kim 1995, Pissavin 1997, Berriman 1998, Goethel 1998, Hennig 1998, Zhang 2002, Uchida 2003, Arevalo-Rodriguez 2000, Bang 2000, Demange 2001]
- further papers [Gallo 1998, Breiman 1992, Dornan 1999, Kamimoto 2001, Kramer 2004, Wang 2001, Scholz 1998, Pirkl 2001, Lavoie 2001, Landrieu 2002, Suzuki 2003, Reimer 2003, Reidt 2003, Ansari 2002, Luan 1994, Hueros 1998, Gassser 1990, Brazin 2002, Ou 2001, Golbik 1999, Carpentier 2000, Huang 2005, Li 2004, Smet 2005, Galigniana 2004]
- further papers [Jordens 2005, Hermans 2006, Monaghan 2005, Leuzzi 2005, Halt 1994, Tatlock 1995, Shapiguzov 2006, Christner 1999, Wildemann 2006, Soederberg 2008, Brenkman 2008, Kim 2008b, Buschdorf 2008, Fan 2009, van der Horst 2009, Rudrabhatla 2010, Hanoulle 2009, Liu 2010, Rudrabhatla 2009, Clantin 2010, Peloponese 2009, Liu 2009, Fujiyama-Nakamura 2009, Wang 2010, Shen 2009]
- further papers [Liao 2009, Terukina 2011, Misumi 2010, Nakatsu 2011, Helbig 2011, St-Denis 2011, Duncan 2011, Lim 2011, Hyyrylaeinen 2010, Chuprov-Netochin 2011, Jana 2012, Hediger 2012, Murayama 2000, Monneau 2013, Ikura 2013, Chen 2015, Kim 2014, Jo 2015]
- 2 distinct forms of peptidylprolyl-cis-trans-isomerase are expressed separately in periplasmic and cytoplasmic compartments; Escherichia coli [Hayano 1991]
- 3 molecular forms: PPI-I, PPI-II, and PPI-III; Saccharomyces cerevisiae [Hasumi 1993]
- FKBP A0A0S1LH61; Scenedesmus sp. [Subin 2016]
- KS-1; Thermococcus sp., Thermococcus sp. KS-1 [Ideno 2001]
- Sprague-Dawley rats; Rattus norvegicus [Rudrabhatla 2009]
- cv Atir; Triticum aestivum [Kurek 1999]
- cv. VF36; Solanum lycopersicum [Gassser 1990]
- cyclophilin B, is critical for the efficient replication of the hepatitis C virus genome; Homo sapiens [Watashi 2005]
- enzyme form SmCYP A and SmCYP B. SmCYP B is the major schistosomal enzyme form; Schistosoma mansoni [Bulgi 1998, Kiang 1996]
- gene cj0596; Campylobacter jejuni, Campylobacter jejuni 81-176 [Rathbun 2009]
- isoform CypA is necessary for the prolactin-induced activation of Janus-activated kinase 2 and the progression of human breast cancer; Homo sapiens [Zheng 2008]
- isoform FKBP; Homo sapiens [Wang 2006]
- isoform FKBP12; Homo sapiens [Dubowchik 2000, Luengo 1994, Yamashita 1994, Babine 1995, Holt 1993, Dubowchik 2001]
- isoform FKBP12, recombinant protein; Homo sapiens [Andres 1993]

References:
[Fischer 1985] Fischer, G.; Bang, H. The refolding of urea-denatured ribonuclease A is catalyzed by peptidyl-prolyl cis-trans isomerase (1985), Biochim. Biophys. Acta, 828, 39-42.
[Bächinger 1987] Bächinger, H.P. The influence of peptidyl-prolyl cis-trans isomerase on the in vitro folding of type III collagen (1987), J. Biol. Chem., 262, 17144-17148.
[Lang 1987] Lang, K.; Schmid, F.X.; Fischer, G. Catalysis of protein folding by prolyl isomerase (1987), Nature, 329, 268-270.
[Takahashi 1989] Takahashi, N.; Hayano, T.; Suzuki, M. Peptidyl-prolyl cis-trans isomerase is the cyclosporin A-binding protein cyclophilin (1989), Nature, 337, 473-475.
[Fischer 1984] Fischer, G.; Bang, H.; Mech, C. Nachweis einer Enzymkatalyse fur die cis-trans-Isomerisierung der Peptidbindung in prolinhaltigen Peptiden (1984), Biomed. Biochim. Acta, 43, 1101-1111.
[Fischer 1989a] Fischer, G.; Berger, E.; Bang, H. Kinetic beta-deuterium isotope effects suggest a covalent mechanism for the protein folding enzyme peptidylprolyl cis/trans-isomerase (1989), FEBS Lett., 250, 267-270.
[Davis 1989] Davis, J.M.; Boswell, B.A.; Bächinger, H.P. Thermal stability and folding of type IV procollagen and effect of peptidyl-prolyl cis-trans-isomerase on the folding of the triple helix (1989), J. Biol. Chem., 264, 8956-8962.
[Tropschug 1988] Tropschug, M.; Nicholson, D.W.; Hartl, F.U.; Köhler, H.; Pfanner, N.; Wachter, E.; Neupert, W. Cyclosporin A-binding protein (cyclophilin) of Neurospora crassa. One gene codes for both the cytosolic and mitochondrial forms (1988), J. Biol. Chem., 263, 14433-14440.
[Fischer 1989b] Fischer, G.; Wittmann-Liebold, B.; Lang, K.; Kiefhaber, T.; Schmid, F.X. Cyclophilin and peptidyl-prolyl cis-trans isomerase and probably identical proteins (1989), Nature, 337, 476-478.
[Harding 1986] Harding, M.W.; Handschumacher, R.E.; Speicher, D.W. Isolation and amino acid sequence of cyclophilin (1986), J. Biol. Chem., 261, 8547-8555.
[Lung-Nan 1988] Lung-Nan, L.; Hasumi, H.; Brandts, J.F. Catalysis of proline isomerization during protein-folding reactions (1988), Biochim. Biophys. Acta, 956, 256-266.
[Schutkowski 1995] Schutkowski, M.; W๖llner, S.; Fischer, G. Inhibition of peptidyl-prolyl cis/trans isomerase activity by substrate analog structures: thioxo tetrapeptide-4-nitroanilides (1995), Biochemistry, 34, 13016-13026.
[Levy 1991] Levy, M.A.; Brandt, M.; Livi, G.P.; Bergsma, D.J. Purification and characterization of human T-cell cyclophilin expressed in Escherichia coli (1991), Transplant. Proc., 23, 319-322.
[Bose 1992] Bose, S.; Freedman, R.B. The characterization of peptidyl prolyl cis-trans isomerase (PPI) activity associated with the endoplasmic reticulum (1992), Biochem. Soc. Trans., 20, 256S.
[Hasumi 1993] Hasumi, H.; Nishikawa, T. Purification and properties of multiple molecular forms of yeast peptidyl prolyl cis-trans isomerase (1993), Biochim. Biophys. Acta, 1161, 161-167.
[Zeng 1998] Zeng, B.; MacDonald, J.R.; Bann, J.G.; Beck, K.; Gambee, J.E.; Boswell, B.A. Chicken FK506-binding protein, FKBP65, a member of the FKBP family of peptidylprolyl cis-trans isomerases, is only partially inhibited by FK506 (1998), Biochem. J., 330, 109-114.
[Huss 1996] Huss, R. Inhibition of cyclophilin function in HIV-I infection by cyclosporin A (1996), Trends Immunol., 17, 259-260.
[Zydowsky 1992a] Zydowsky, L.D.; Ho, S.I.; Baker, C.H.; McIntyre, K.; Walsh, C.T. Overexpression, purification, and characterization of yeast cyclophilins A and B (1992), Protein Sci., 1, 961-969.
[Haendler 1989] Haendler, B.; Keller, R.; Hiestand, P.C.; Kocher, H.P.; Wegmann, G.; Rao Movva, N. Yeast cyclophilin: isolation and characterization of the protein cDNA and gene (1989), Gene, 83, 39-46.
[Schmidt 1996] Schmidt, B.; Tradler, T.; Rahfeld, J.U.; Ludwig, B.; Jain, B.; Mann, K.; Rucknagel, K.P.; Janowski, B.; Schierhorn, A.; Kullertz, G.; Hacker, J.M.; Fischer, G. A cyclophilin-like peptidyl-prolyl cis/trans isomerase from Legionella pneumophila - characterization, molecular cloning and overexpression (1996), Mol. Microbiol., 21, 1147-1160.
[McLaughlin 1992] McLaughlin, M.M.; Bossard, M.J.; Koser, P.L.; Cafferkey, R.; Morris, R.A.; Miles, L.M.; Strickler, J.; Bergsma, D.J.; Levy, M.A.; Livi, G.P. The yeast cyclophilin multigene family: purification, cloning and characterization of a new isoform (1992), Gene, 111, 85-92.
[Kofron 1992] Kofron, J.L.; Kuzmic, P.; Kishore, V.; Gemmecker, G.; Fesik, S.W.; Rich, D.H. Lithium chloride pertubation of cis-trans peptide bond equilibria: effect on conformational equilibria in cyclosporin A and on time-dependent inhibition of cyclophilin (1992), J. Am. Chem. Soc., 114, 2670-2675.
[Holzman 1991] Holzman, T.F.; Egan, D.A.; Edalji, R.; Simmer, R.L.; Helfrich, R.; Taylor, A.; Burres, N.S. Preliminary characterization of a cloned neutral isoelectric form of the human peptidyl prolyl isomerase cyclophilin (1991), J. Biol. Chem., 266, 2474-2479.
[Bergsma 1991] Bergsma, D.J.; Eder, C.; Gross, M.; Kersten, H.; Sylvester, D.; Appelbaum, E.; Cusimano, D.; Livi, G.P.; McLaughlin, M.M.; Kasyan, K.; Porter, T.G.; Silverman, C.; Dunnington, D.; Hand, A.; Prichett, W.P.; Bossard, M.J.; Brandt, M.; Levy, M.A. The cyclophilin multigene family of peptidyl-prolyl isomerases. Characterization of three separate human isoforms (1991), J. Biol. Chem., 266, 23204-23214.
[Thalhammer 1992] Thalhammer, T.; Kiefer, L.J.; Jiang, T.; Handschumacher, R.E. Isolation and partial characterization of membran-associated cyclophilin and a related 22-kDa glycoprotein (1992), Eur. J. Biochem., 206, 31-37.
[Compton 1992] Compton, L.A.; Davis, J.M.; MacDonald, J.R.; Bächinger, H.P. Structural and functional characterization of Escherichia coli peptidyl-prolyl cis-trans isomerases (1992), Eur. J. Biochem., 206, 927-934.
[Hirtzlin 1995] Hirtzlin, J.; Färber, P.M.; Franklin, R.M.; Bell, A. Molecular and biochemical characterization of a Plasmodium falciparum cyclophilin containing a cleavable signal sequence (1995), Eur. J. Biochem., 232, 765-772.
[Sheldon 1996] Sheldon, P.S.; Venis, M.A. Purification and characterization of cytosolic and microsomal cyclophilins from maize (Zea mays) (1996), Biochem. J., 315, 965-969.
[Bose 1994] Bose, S.; Mucke, M.; Freedman, R.B. The characterization of a cyclophilin-type peptidyl prolyl cis-trans-isomerase from the endoplasmic-reticulum lumen (1994), Biochem. J., 300, 871-875.
[Connern 1992] Connern, C.P.; Halestrap., A.P. Purification and N-terminal sequencing of peptidyl-prolyl cis-trans-isomerase from rat liver mitochondrial matrix reveals the existence of a distinct mitochondrial cyclophilin (1992), Biochem. J., 284, 381-385.
[Liu 1990a] Liu, J.; Walsh, C.T. Peptidyl-prolyl cis-trans-isomerase from Escherichia coli: A periplasmic homolog of cyclophilin that is not inhibited by cyclosporin A (1990), Proc. Natl. Acad. Sci. USA, 87, 4028-4032.
[Liu 1990b] Liu, J.; Albers, M.W.; Chen, C.M.; Schreiber, S.L.; Walsh, C.T. Cloning, expression, and purification of human cyclophilin in Escherichia coli and assessment of the catalytic role of cysteines by site-directed mutagenesis (1990), Proc. Natl. Acad. Sci. USA, 87, 2304-2308.
[Vajdos 1997] Vajdos, F.F.; Yoo, S.; Houseweart, M.; Sundquist, W.I.; Hill, C.P. Crystal structure of cyclophilin A complexed with a binding site peptide from the HIV-1 capsid protein (1997), Protein Sci., 6, 2297-2307.
[Ke 1994] Ke, H.; Mayrose, D.; Belshaw, P.J.; Alberg, D.G.; Schreiber, S.L.; Chang, Z.Y.; Etzkorn, F.A.; Ho, S.; Walsh, C.T. Crystal structures of cyclophilin A complexed with cyclosporin A and N-methyl-4-[(E)-2-butenyl]-4,4-dimethylthreonine cyclosporin A (1994), Structure, 2, 33-44.
[Mikol 1993] Mikol, V.; Kallen, J.; Pfugl, G.; Walkinshaw, M.D. X-ray structure of a monomeric cyclophilin A-cyclosporin A crystal complex at 2.1 A resolution (1993), J. Mol. Biol., 234, 1119-1130.
[Ke 1993] Ke, H.; Zhao, Y.; Luo, F.; Weissman, I.; Friedman, J. Crystal structure of murine cyclophilin C complexed with immunosuppressive drug cyclosporin A (1993), Proc. Natl. Acad. Sci. USA, 90, 11850-11854.
[Pflugl 1993] Pflugl, G.; Kallen, J.; Schirmer, T.; Jansonius, J.N.; Zurini, M.G.; Walkinshaw, M.D. X-ray structure of a decameric cyclophilin-cyclosporin crystal complex (1993), Nature, 361, 91-94.
[Ke 1991] Ke, H.M.; Zydowski, L.D.; Liu, J.; Walsh, C.T. Crystal structure of recombinant human T-cell cyclophilin A at 2.5 A resolution (1991), Proc. Natl. Acad. Sci. USA, 88, 9483-9487.
[Kallen 1991] Kallen, J.; Spitzfaden, C.; Zurini, M.G.; Wider, G.; Widmer, H.; Wuthrich, K.; Walkinshaw, M.D. Structure of human cyclophilin and its binding site for cyclosporin A determined by X-ray crystallography and NMR spectroscopy (1991), Nature, 353, 276-279.
[Zurini 1990] Zurini, M.; Kallen, J.; Mikol, V.; Pfluegel, G.; Jansonius, J.N.; Walkinshaw, M.D. Crystallisation and preliminary X-ray diffraction studies of cyclophilin-tetrapeptide and cyclophilin-cyclosporin complexes (1990), FEBS Lett., 276, 63-66.
[Heald 1990] Heald, S.L.; Harding, M.W.; Handschumacher, R.E.; Armitage, I.M. 1H NMR studies on bovine cyclophilin: preliminary structural characterization of its complex with cyclosporin A (1990), Biochemistry, 29, 4466-4478.
[Kim 1995] Kim, D.J. Purification and characterization of peptidyl prolyl cis-trans isomerase (PPIase) from Bacillus stearothermophilus SIC1 (1995), J. Korean Fish. Soc., 28, 728-735.
[Pissavin 1997] Pissavin, C.; Hugouvieux-Cotte-Pattat, N. Characterization of a periplasmic peptidyl-prolyl cis-trans isomerase in Erwinia chrysanthemi (1997), FEMS Microbiol. Lett., 157, 59-65.
[Bulgi 1998] Bulgi, F.; Khattab, A.; Vigneti, E.; Butler, R.; Cioli, D.; Klinkert, M.Q. Expression cloning and biochemical characterizations of recombinant cyclophilin proteins from Schistosoma manoni (1998), Protein Expr. Purif., 12, 340-346.
[Kiang 1996] Kiang, D.; El Ghazalie, N.E.; Medhat, A.M.; Abdel-Fattah, M.; Karim, A.M.; LoVerde, P.T. Identification and characterization of Schistosoma mansoni p17.7, a cyclophilin (1996), Mol. Biochem. Parasitol., 76, 73-82.
[Hayano 1991] Hayano, T.; Takahashi, N.; Kato, S.; Maki, N.; Suzuki, M. Two distinct forms of peptidylprolyl-cis-trans-isomerase are expressed separately in periplasmic and cytoplasmic compartments of Escherichia coli cells (1991), Biochemistry, 30, 3041-3048.
[Berriman 1998] Berriman, M.; Fairlamb, A.H. Detailed characterization of a cyclophilic from the human malaria parasite Plasmodium falciparum (1998), Biochem. J., 334, 437-445.
[Ideno 2001] Ideno, A.; Yoshida, T.; Iida, T.; Furutani, M.; Maruyama, T. FK506-binding protein of the hyperthermophilic archaeum, Thermococcus sp. KS-1, a cold-shock-inducible peptidyl-prolyl cis-trans isomerase with activities to trap and refold denatured proteins (2001), Biochem. J., 357, 465-471.
[Goethel 1998] Goethel, S.F.; Scholz, C.; Schmid, F.X.; Marahiel, M.A. Cyclophilin and trigger factor from Bacillus subtilis catalyze in vitro protein folding and are necessary for viability under starvation conditions (1998), Biochemistry, 37, 13392-13399.
[Hennig 1998] Hennig, L.; Christner, C.; Kipping, M.; Schelbert, B.; Rucknagel, K.P.; Grabley, S.; Kullertz, G.; Fischer, G. Selective inactivation of parvulin-like peptidyl-prolyl cis/trans isomerases by juglone (1998), Biochemistry, 37, 5953-5960.
[Zhang 2002] Zhang, Y.; Fuessel, S.; Reimer, U.; Schutkowski, M.; Fischer, G. Substrate-based design of reversible Pin1 inhibitors (2002), Biochemistry, 41, 11868-11877.
[Uchida 2003] Uchida, T.; Takamiya, M.; Takahashi, M.; Miyashita, H.; Ikeda, H.; Terada, T.; Matsuo, Y.; Shirouzu, M.; Yokoyama, S.; Fujimori, F.; Hunter, T. Pin1 and Par14 peptidyl prolyl isomerase inhibitors block cell proliferation (2003), Chem. Biol., 10, 15-24.
[Arevalo-Rodriguez 2000] Arevalo-Rodriguez, M.; Cardenas, M.E.; Wu, X.; Hanes, S.D.; Heitman, J. Cyclophilin A and Ess1 interact with and regulate silencing by the Sin3-Rpd3 histone deacetylase (2000), EMBO J., 19, 3739-3749.
[Bang 2000] Bang, H.; Pecht, A.; Raddatz, G.; Scior, T.; Solbach, W.; Brune, K.; Pahl, A. Prolyl isomerases in a minimal cell. Catalysis of protein folding by trigger factor from Mycoplasma genitalium (2000), Eur. J. Biochem., 267, 3270-3280.
[Demange 2001] Demange, L.; Moutiez, M.; Vaudry, K.; Dugave, C. Interaction of human cyclophilin hCyp-18 with short peptides suggests the existence of two functionally independent subsites (2001), FEBS Lett., 505, 191-195.
[Gallo 1998] Gallo, P.; Rossi, F.; Saviano, M.; Pedone, C.; Colonna, G.; Ragone, R. Specific interaction between bovine cyclophilin A and synthetic analogs of cyclolinopeptide A (1998), J. Biochem., 124, 880-885.
[Breiman 1992] Breiman, A.; Fawcett, T.W.; Ghirardi, M.L.; Mattoo, A.K. Plant organelles contain distinct peptidylprolyl cis,trans-isomerases (1992), J. Biol. Chem., 267, 21293-21296.
[Dornan 1999] Dornan, J.; Page, A.P.; Taylor, P.; Wu, S.Y.; Winter, A.D.; Husi, H.; Walkinshaw, M.D. Biochemical and structural characterization of a divergent loop cyclophilin from Caenorhabditis elegans (1999), J. Biol. Chem., 274, 34877-34883.
[Kamimoto 2001] Kamimoto, T.; Zama, T.; Aoki, R.; Muro, Y.; Hagiwara, M. Identification of a novel kinesin-related protein, KRMP1, as a target for mitotic peptidyl-prolyl isomerase Pin1 (2001), J. Biol. Chem., 276, 37520-37528.
[Kramer 2004] Kramer, G.; Patzelt, H.; Rauch, T.; Kurz, T.A.; Vorderwulbecke, S.; Bukau, B.; Deuerling, E. Trigger factor's peptidyl-prolyl cis/trans isomerase activity is not essential for the folding of cytosolic proteins in Escherichia coli (2004), J. Biol. Chem., 279, 14165-14179.
[Wang 2001] Wang, H.C.; Kim, K.; Bakhtiar, R.; Germanas, J.P. Structure-activity studies of ground- and transition-State analogue inhibitors of cyclophilin (2001), J. Med. Chem., 44, 2593-2600.
[Scholz 1998] Scholz, C.; Mucke, M.; Rape, M.; Pecht, A.; Pahl, A.; Bang, H.; Schmid, F.X. Recognition of protein substrates by the prolyl isomerase trigger factor is independent of proline residues (1998), J. Mol. Biol., 277, 723-732.
[Pirkl 2001] Pirkl, F.; Buchner, J. Functional analysis of the Hsp90-associated human peptidyl prolyl cis/trans isomerases FKBP51, FKBP52 and Cyp40 (2001), J. Mol. Biol., 308, 795-806.
[Lavoie 2001] Lavoie, S.B.; Albert, A.L.; Handa, H.; Vincent, M.; Bensaude, O. The peptidyl-prolyl isomerase Pin1 interacts with hSpt5 phosphorylated by Cdk9 (2001), J. Mol. Biol., 312, 675-685.
[Landrieu 2002] Landrieu, I.; Wieruszeski, J.M.; Wintjens, R.; Inz, D.; Lippens, G. Solution structure of the single-domain prolyl cis/trans isomerase PIN1At from Arabidopsis thaliana (2002), J. Mol. Biol., 320, 321-332.
[Suzuki 2003] Suzuki, R.; Nagata, K.; Yumoto, F.; Kawakami, M.; Nemoto, N.; Furutani, M.; Adachi, K.; Maruyama, T.; Tanokura, M. Three-dimensional solution structure of an archaeal FKBP with a dual function of peptidyl prolyl cis-trans isomerase and chaperone-like activities (2003), J. Mol. Biol., 328, 1149-1160.
[Reimer 2003] Reimer, T.; Weiwad, M.; Schierhorn, A.; Ruecknagel, P.K.; Rahfeld, J.U.; Bayer, P.; Fischer, G. Phosphorylation of the N-terminal domain regulates subcellular localization and DNA binding properties of the peptidyl-prolyl cis/trans isomerase hPar14 (2003), J. Mol. Biol., 330, 955-966.
[Reidt 2003] Reidt, U.; Wahl, M.C.; Fasshauer, D.; Horowitz, D.S.; Luhrmann, R.; Ficner, R. Crystal structure of a complex between human spliceosomal cyclophilin H and a U4/U6 snRNP-60K peptide (2003), J. Mol. Biol., 331, 45-56.
[Ansari 2002] Ansari, H.; Greco, G.; Luban, J. Cyclophilin A peptidyl-prolyl isomerase activity promotes ZPR1 nuclear export (2002), Mol. Cell. Biol., 22, 6993-7003.
[Luan 1994] Luan, S.; lane, W.S.; Schreiber, S.L. pCyP B: A chloroplast-localized, heat shock-responsive cyclophilin from fava bean (1994), Plant Cell, 6, 885-892.
[Kurek 1999] Kurek, I.; Aviezer, K.; Erel, N.; Herman, E.; Breiman, A. The wheat peptidyl prolyl cis-trans-isomerase FKBP77 is heat induced and developmentally regulated (1999), Plant Physiol., 119, 693-704.
[Hueros 1998] Hueros, G.; Rahfeld, J.; Salamini, F.; Thompson, R. A maize FK506-sensitive immunophilin, mzFKBP-66, is a peptidylproline cis-trans-isomerase that interacts with calmodulin and a 36-kDa cytoplasmic protein (1998), Planta, 205, 121-131.
[Gassser 1990] Gassser, C.S.; Gunning, D.A.; Budelier, K.A.; Brown, S.M. Structure and expression of cytosolic cyclophilin/peptidyl-prolyl cis-trans isomerase of higher plants and production of active tomato cyclophilin in Escherichia coli (1990), Proc. Natl. Acad. Sci. USA, 87, 9519-9523.
[Brazin 2002] Brazin, K.N.; Mallis, R.J.; Fulton, D.B.; Andreotti, A.H. Regulation of the tyrosine kinase Itk by the peptidyl-prolyl isomerase cyclophilin A (2002), Proc. Natl. Acad. Sci. USA, 99, 1899-1904.
[Ou 2001] Ou, W.B.; Luo, W.; Park, Y.D.; Zhou, H.M. Chaperone-like activity of peptidyl-prolyl cis-trans isomerase during creatine kinase refolding (2001), Protein Sci., 10, 2346-2353.
[Golbik 1999] Golbik, R.; Fischer, G.; Fersht, A.R. Folding of barstar C40A/C82A/P27A and catalysis of the peptidyl-prolyl cis/trans isomerization by human cytosolic cyclophilin (Cyp18) (1999), Protein Sci., 8, 1505-1514.
[Carpentier 2000] Carpentier, M.; Allain, F.; Haendler, B.; Slomianny, M.C.; Spik, G. Delineation of the calcineurin-interacting region of cyclophilin B (2000), Protein Sci., 9, 2386-2393.
[Huang 2005] Huang, L.L.; Zhao, X.M.; Huang, C.Q.; Yu, L.; Xia, Z.X. Structure of recombinant human cyclophilin J, a novel member of the cyclophilin family (2005), Acta Crystallogr. Sect. D, D61, 316-321.
[Li 2004] Li, Y.; Johnson, N.; Capano, M.; Edwards, M.; Crompton, M. Cyclophilin-D promotes the mitochondrial permeability transition but has opposite effects on apoptosis and necrosis (2004), Biochem. J., 383, 101-109.
[Smet 2005] Smet, C.; Wieruszeski, J.M.; Buee, L.; Landrieu, I.; Lippens, G. Regulation of Pin1 peptidyl-prolyl cis/trans isomerase activity by its WW binding module on a multi-phosphorylated peptide of Tau protein (2005), FEBS Lett., 579, 4159-4164.
[Galigniana 2004] Galigniana, M.D.; Morishima, Y.; Gallay, P.A.; Pratt, W.B. Cyclophilin-A is bound through its peptidylprolyl isomerase domain to the cytoplasmic dynein motor protein complex (2004), J. Biol. Chem., 279, 55754-55759.
[Jordens 2005] Jordens, J.; Janssens, V.; Longin, S.; Stevens, I.; Martens, E.; Bultynck, G.; Engelborghs, Y.; Lescrinier, E.; Waelkens, E.; Goris, J.; Van Hoof, C. The PP2A phosphatase activator (PTPA) is a novel peptidyl-prolyl cis/trans isomerase (2005), J. Biol. Chem., 281, 6349-6357.
[Hermans 2006] Hermans, P.W.; Adrian, P.V.; Albert, C.; Estevao, S.; Hoogenboezem, T.; Luijendijk, I.H.; Kamphausen, T.; Hammerschmidt, S. The Streptococcal lipoprotein rotamase A (SlrA) is a functional peptidyl-prolyl isomerase involved in pneumococcal colonization (2006), J. Biol. Chem., 281, 968-976.
[Monaghan 2005] Monaghan, P.; Bell, A. A Plasmodium falciparum FK506-binding protein (FKBP) with peptidyl-prolyl cis-trans isomerase and chaperone activities (2005), Mol. Biochem. Parasitol., 139, 185-195.
[Watashi 2005] Watashi, K.; Ishii, N.; Hijikata, M.; Inoue, D.; Murata, T.; Miyanari, Y.; Shimotohno, K. Cyclophilin B is a functional regulator of hepatitis C virus RNA polymerase (2005), Mol. Cell, 19, 111-122.
[Leuzzi 2005] Leuzzi, R.; Serino, L.; Scarselli, M.; Savino, S.; Fontana, M.R.; Monaci, E.; Taddei, A.; Fischer, G.; Rappuoli, R.; Pizza, M. Ng-MIP, a surface-exposed lipoprotein of Neisseria gonorrhoeae, has a peptidyl-prolyl cis/trans isomerase (PPIase) activity and is involved in persistence in macrophages (2005), Mol. Microbiol., 58, 669-681.
[Dubowchik 2000] Dubowchik, G.M.; Ditta, J.L.; Herbst, J.J.; Bollini, S.; Vitnitsky, A. Fluoresceinated FKBP12 ligands for a high-throughput fluorescence polarization assay (2000), Bioorg. Med. Chem. Lett., 10, 559-562.
[Halt 1994] Halt, D.A.; Konialian-Beck, A.L.; Oh, H.J.; Yen, H.K.; Rozamus, L.W.; Krog, A.J.; Erhard, K.F.; Ortiz, E.; Levy, M.A.; Brandt, M.; Bossard, M.; Luengo, J.I. Structure-activity studies of synthetic FKBP ligands as peptidyl-prolyl isomerase inhibitors (1994), Bioorg. Med. Chem. Lett., 4, 315-322.
[Luengo 1994] Luengo, J.I.; Konialian-Beck, A.; Levy, M.A.; Brandt, M.; Eggleston, D.S.; Holt, D.A. Synthesis and structure-activity relationship of macrocyclic FKBP ligands (1994), Bioorg. Med. Chem. Lett., 4, 321-324.
[Yamashita 1994] Yamashita, D.S.; Oh, H.J.; Yen, H.K.; Bossard, M.J.; Brandt, M.; Levy, M.A.; Newman-Tarr,T.; Badger,A.; Luengo J.I.; Halt, D.A. Design, synthesis and evaluation of dual domain FKBP ligands (1994), Bioorg. Med. Chem. Lett., 4, 325-328.
[Babine 1995] Babine, R.E.; Bleckman, T.M.; Kissinger, C.R.; Showalter, R.; Pelletier, L.A.; Lewis, C.; Tucker, K.; Moomaw, E.; Parge H.E.; Villafranca, J.E. Design, synthesis and X-ray crystallographic studies of novel FKBP-12 ligands (1995), Bioorg. Med. Chem. Lett., 5, 1719-1724.
[Tatlock 1995] Tatlock, J.H.; Kalish, V.j.; Parge, H.E.; Knighton, D.R.; Showalter, R.E.; Lewis, C.T.; French, J.V.; Villafranca, J.E. High-affinity FKBP-12 ligands derived from (R)-(-)-carvone. Synthesis and evaluation of FK506 pyranose ring replacements (1995), Bioorg. Med. Chem. Lett., 5, 2489-2492.
[Wang 2006] Wang, X.J.; Etzkorn, F.A. Peptidyl-prolyl isomerase inhibitors (2006), Biopolymers, 84, 125-146.
[Shapiguzov 2006] Shapiguzov, A.; Edvardsson, A.; Vener, A.V. Profound redox sensitivity of peptidyl-prolyl isomerase activity in Arabidopsis thylakoid lumen (2006), FEBS Lett., 580, 3671-3676.
[Holt 1993] Holt, D.A.; Luengo, J.I.; Yamashita, D.S.; Oh, H.J.; Konialian, A.L.; Yen, H.K.; Rozamus, L.W.; Brandt, M.; Bossard, M.J.; Levy, m.A.; Eggleston, D.S.; g Liang, J.; Schultz, L.W.; Stout, t.J.; Clardyt, J. Design, synthesis and kinetic evaluation of high-affinity FKBP ligands and the X-ray Crystal structures of their complexes with FKBP12 (1993), J. Am. Chem. Soc., 115, 9925-9938.
[Christner 1999] Christner, C.; Wyrwa, R.; Marsch, S.; Kullertz, G.; Thiericke, R.; Grabley, S.; Schumann, D.; Fischer, G. Synthesis and cytotoxic evaluation of cycloheximide derivatives as potential inhibitors of FKBP12 with neurogenerative properties (1999), J. Med. Chem., 42, 3615-3622.
[Wildemann 2006] Wildemann, D.; Erdmann, F.; Alvarez, B.H.; Stoller, G.; Zhou, X.Z.; Fanghaenel, J.; Schutkowski, M.; Lu, K.P.; Fischer, G. Nanomolar inhibitors of the peptidyl prolyl cis/trans isomerase Pin1 from combinatorial peptide libraries (2006), J. Med. Chem., 49, 2147-2150.
[Andres 1993] Andres, C.J.; Macdonald, T.L. Conformationally defined analogs of prolylamides. trans-Prolyl peptidomimetics (1993), J. Org. Chem., 58, 6609-6613.
[Dubowchik 2001] Dubowchik, G.M.; Vrudhula, V.M.; Dasgupta, B.; Ditta, J.; Chen, T.; Sheriff, S.; Sipman, K.; Witmer, M.; Tredup, J.; Vyas, d.M.; Verdoorn, T.A.; Bollini, S.; Vinitsky, A. 2-aryl-2,2-difluoroacetamide FKBP12 ligands: synthesis and X-ray structural studies (2001), Org. Lett., 3, 3987-3990.
[Soederberg 2008] Soederberg, M.A.; Cianciotto, N.P. A Legionella pneumophila peptidyl-prolyl cis-trans isomerase present in culture supernatants is necessary for optimal growth at low temperatures (2008), Appl. Environ. Microbiol., 74, 1634-1638.
[Brenkman 2008] Brenkman, A.B.; de Keizer, P.L.; van den Broek, N.J.; van der Groep, P.; van Diest, P.J.; van der Horst, A.; Smits, A.M.; Burgering, B.M. The peptidyl-isomerase Pin1 regulates p27kip1 expression through inhibition of Forkhead box O tumor suppressors (2008), Cancer Res., 68, 7597-7605.
[Zheng 2008] Zheng, J.; Koblinski, J.E.; Dutson, L.V.; Feeney, Y.B.; Clevenger, C.V. Prolyl isomerase cyclophilin A regulation of Janus-activated kinase 2 and the progression of human breast cancer (2008), Cancer Res., 68, 7769-7778.
[Kim 2008b] Kim, J.; Choi, T.G.; Ding, Y.; Kim, Y.; Ha, K.S.; Lee, K.H.; Kang, I.; Ha, J.; Kaufman, R.J.; Lee, J.; Choe, W.; Kim, S.S. Overexpressed cyclophilin B suppresses apoptosis associated with ROS and Ca2+ homeostasis after ER stress (2008), J. Cell Sci., 121, 3636-3648.
[Buschdorf 2008] Buschdorf, J.P.; Chew, L.L.; Soh, U.J.; Liou, Y.C.; Low, B.C. Nerve growth factor stimulates interaction of Cayman ataxia protein BNIP-H/Caytaxin with peptidyl-prolyl isomerase Pin1 in differentiating neurons (2008), PLoS ONE, 3, e2686.
[Rathbun 2009] Rathbun, K.; Hall, J.; Thompson, S. Cj0596 is a periplasmic peptidyl prolyl cis-trans isomerase involved in Campylobacter jejuni motility, invasion, and colonization (2009), BMC Microbiol., 9, 160.
[Fan 2009] Fan, G.; Fan, Y.; Gupta, N.; Matsuura, I.; Liu, F.; Zhou, X.Z.; Lu, K.P.; Gelinas, C. Peptidyl-prolyl isomerase Pin1 markedly enhances the oncogenic activity of the rel proteins in the nuclear factor-kappaB family (2009), Cancer Res., 69, 4589-4597.
[van der Horst 2009] van der Horst, A.; Khanna, K.K. The peptidyl-prolyl isomerase Pin1 regulates cytokinesis through Cep55 (2009), Cancer Res., 69, 6651-6659.
[Rudrabhatla 2010] Rudrabhatla, P.; Pant, H.C. Phosphorylation-specific peptidyl-prolyl isomerization of neuronal cytoskeletal proteins by Pin1: implications for therapeutics in neurodegeneration (2010), J. Alzheimers Dis., 19, 389-403.
[Hanoulle 2009] Hanoulle, X.; Badillo, A.; Wieruszeski, J.M.; Verdegem, D.; Landrieu, I.; Bartenschlager, R.; Penin, F.; Lippens, G. Hepatitis C virus NS5A protein is a substrate for the peptidyl-prolyl cis/trans isomerase activity of cyclophilins A and B (2009), J. Biol. Chem., 284, 13589-13601.
[Liu 2010] Liu, T.; Liu, Y.; Kao, H.Y.; Pei, D. Membrane permeable cyclic peptidyl inhibitors against human peptidylprolyl isomerase Pin1 (2010), J. Med. Chem., 53, 2494-2501.
[Rudrabhatla 2009] Rudrabhatla, P.; Albers, W.; Pant, H.C. Peptidyl-prolyl isomerase 1 regulates protein phosphatase 2A-mediated topographic phosphorylation of neurofilament proteins (2009), J. Neurosci., 29, 14869-14880.
[Clantin 2010] Clantin, B.; Leyrat, C.; Wohlkoenig, A.; Hodak, H.; Ribeiro, E.d.e..A.; Martinez, N.; Baud, C.; Smet-Nocca, C.; Villeret, V.; Jacob-Dubuisson, F.; Jamin, M. Structure and plasticity of the peptidyl-prolyl isomerase Par27 of Bordetella pertussis revealed by X-ray diffraction and small-angle X-ray scattering (2010), J. Struct. Biol., 169, 253-265.
[Peloponese 2009] Peloponese, J.M.; Yasunaga, J.; Kinjo, T.; Watashi, K.; Jeang, K.T. Peptidylproline cis-trans-isomerase Pin1 interacts with human T-cell leukemia virus type 1 tax and modulates its activation of NF-kappaB (2009), J. Virol., 83, 3238-3248.
[Liu 2009] Liu, Z.; Yang, F.; Robotham, J.M.; Tang, H. Critical role of cyclophilin A and its prolyl-peptidyl isomerase activity in the structure and function of the hepatitis C virus replication complex (2009), J. Virol., 83, 6554-6565.
[Fujiyama-Nakamura 2009] Fujiyama-Nakamura, S.; Yoshikawa, H.; Homma, K.; Hayano, T.; Tsujimura-Takahashi, T.; Izumikawa, K.; Ishikawa, H.; Miyazawa, N.; Yanagida, M.; Miura, Y.; Shinkawa, T.; Yamauchi, Y.; Isobe, T.; Takahashi, N. Parvulin (Par14), a peptidyl-prolyl cis-trans isomerase, is a novel rRNA processing factor that evolved in the metazoan lineage (2009), Mol. Cell. Proteomics, 8, 1552-1565.
[Wang 2010] Wang, Y.; Liu, C.; Yang, D.; Yu, H.; Liou, Y.C. Pin1At encoding a peptidyl-prolyl cis/trans isomerase regulates flowering time in Arabidopsis (2010), Mol. Cell, 37, 112-122.
[Shen 2009] Shen, Z.J.; Esnault, S.; Schinzel, A.; Borner, C.; Malter, J.S. The peptidyl-prolyl isomerase Pin1 facilitates cytokine-induced survival of eosinophils by suppressing Bax activation (2009), Nat. Immunol., 10, 257-265.
[Liao 2009] Liao, Y.; Wei, Y.; Zhou, X.; Yang, J.Y.; Dai, C.; Chen, Y.J.; Agarwal, N.K.; Sarbassov, D.; Shi, D.; Yu, D.; Hung, M.C. Peptidyl-prolyl cis/trans isomerase Pin1 is critical for the regulation of PKB/Akt stability and activation phosphorylation (2009), Oncogene, 28, 2436-2445.
[Terukina 2011] Terukina, G.; Yoshida, Y.; Takahashi, N. Peptidyl-prolyl cis-trans isomerase xFKBP1B induces ectopic secondary axis and is involved in eye formation during Xenopus embryogenesis (2011), Dev. Growth Differ., 53, 55-68.
[Misumi 2010] Misumi, S.; Inoue, M.; Dochi, T.; Kishimoto, N.; Hasegawa, N.; Takamune, N.; Shoji, S. Uncoating of human immunodeficiency virus type 1 requires prolyl isomerase Pin1 (2010), J. Biol. Chem., 285, 25185-25195.
[Nakatsu 2011] Nakatsu, Y.; Sakoda, H.; Kushiyama, A.; Zhang, J.; Ono, H.; Fujishiro, M.; Kikuchi, T.; Fukushima, T.; Yoneda, M.; Ohno, H.; Horike, N.; Kanna, M.; Tsuchiya, Y.; Kamata, H.; Nishimura, F.; Isobe, T.; Ogihara, T.; Katagiri, H.; Oka, Y.; Takahashi, S.; Kurihara, H.; Uchida, T.; Asano, T. Peptidyl-prolyl cis/trans isomerase NIMA-interacting 1 associates with insulin receptor substrate-1 and enhances insulin actions and adipogenesis (2011), J. Biol. Chem., 286, 20812-20822.
[Helbig 2011] Helbig, S.; Patzer, S.I.; Schiene-Fischer, C.; Zeth, K.; Braun, V. Activation of colicin M by the FkpA prolyl cis-trans isomerase/chaperone (2011), J. Biol. Chem., 286, 6280-6290.
[St-Denis 2011] St-Denis, N.A.; Bailey, M.L.; Parker, E.L.; Vilk, G.; Litchfield, D.W. Localization of phosphorylated CK2alpha to the mitotic spindle requires the peptidyl-prolyl isomerase Pin1 (2011), J. Cell Sci., 124, 2341-2348.
[Duncan 2011] Duncan, K.E.; Dempsey, B.R.; Killip, L.E.; Adams, J.; Bailey, M.L.; Lajoie, G.A.; Litchfield, D.W.; Brandl, C.J.; Shaw, G.S.; Shilton, B.H. Discovery and characterization of a nonphosphorylated cyclic peptide inhibitor of the peptidylprolyl isomerase, Pin1 (2011), J. Med. Chem., 54, 3854-3865.
[Lim 2011] Lim, Y.S.; Tran, H.T.; Park, S.J.; Yim, S.A.; Hwang, S.B. Peptidyl-prolyl isomerase Pin1 is a cellular factor required for hepatitis C virus propagation (2011), J. Virol., 85, 8777-8888.
[Hyyrylaeinen 2010] Hyyrylaeinen, H.L.; Marciniak, B.C.; Dahncke, K.; Pietiaeinen, M.; Courtin, P.; Vitikainen, M.; Seppala, R.; Otto, A.; Becher, D.; Chapot-Chartier, M.P.; Kuipers, O.P.; Kontinen, V.P. Penicillin-binding protein folding is dependent on the PrsA peptidyl-prolyl cis-trans isomerase in Bacillus subtilis (2010), Mol. Microbiol., 77, 108-127.
[Chuprov-Netochin 2011] Chuprov-Netochin, R.; Amarantov, S.; Shneider, M.; Sykilinda, N.; Filchikov, M.; Ivanova, M.; Mesyanzhinov, V.; Miroshnikov, K. Peptidyl-prolyl isomerase SLyD controls the recombinant folding of bacteriophage T4 long tail fiber fragments (2011), Russ. J. Biopharm., 3, 30-36.
[Jana 2012] Jana, B.; Sau, S. The helix located between the two domains of a mip-like peptidyl-prolyl cis-trans isomerase is crucial for its structure, stability, and protein folding ability (2012), Biochemistry, 51, 7930-7939.
[Hediger 2012] Hediger, T.; Frank, W.; Schumann, M.; Fischer, G.; Braun, M. Aryl hetaryl ketones and thioketones as efficient inhibitors of peptidyl-prolyl cis-trans isomerases (2012), Chem. Biodivers., 9, 2618-2634.
[Murayama 2000] Murayama, K.; Shindo, N.; Suzuki, R.; Kawakami, M.; Mineki, R.; Taka, H.; Kazuno, S.; Nagata, K.; Maruyama, T.; Tanokura, M. Characterization of native and recombinant peptidyl prolyl cis-trans isomerases derived from Methanococcus thermolithotrophicus based on cDNA sequence. (2000), Electrophoresis, 21, 1733-1739.
[Monneau 2013] Monneau, Y.R.; Soufari, H.; Nelson, C.J.; Mackereth, C.D. Structure and activity of the peptidyl-prolyl isomerase domain from the histone chaperone Fpr4 toward histone H3 proline isomerization (2013), J. Biol. Chem., 288, 25826-25837.
[Ikura 2013] Ikura, T.; Ito, N. Peptidyl-prolyl isomerase activity of FK506 binding protein 12 prevents tau peptide from aggregating (2013), Protein Eng. Des. Sel., 26, 539-546.
[Subin 2016] Subin, C.; Pradeep, M.; Vijayan, K. FKBP-type peptidyl-prolyl cis-trans isomerase from thermophilic microalga, Scenedesmus sp. molecular characterisation and demonstration of acquired salinity and thermotolerance in E. coli by recombinant expression (2016), J. Appl. Phycol., 28, 3307-3315 .
[Chen 2015] Chen, J.; Chen, S.; Wang, J.; Zhang, M.; Gong, Z.; Wei, Y.; Li, L.; Zhang, Y.; Zhao, X.; Jiang, S.; Yu, L. Cyclophilin J is a novel peptidyl-prolyl isomerase and target for repressing the growth of hepatocellular carcinoma (2015), PLoS ONE, 10, e0127668 .
[Kim 2014] Kim, S.H.; Lee, J.M.; Kang, D.S.; Kim, D.G.; Ahn, S.H.; Kong, I.S. Expression, purification and characterization of soluble recombinant peptidyl-prolyl cis/trans isomerase from Vibrio anguillarum (2014), Protein Expr. Purif., 101, 54-60 .
[Jo 2015] Jo, G.A.; Lee, J.M.; No, G.; Kang, D.S.; Kim, S.H.; Ahn, S.H.; Kong, I.S. Isolation and characterization of a 17-kDa FKBP-type peptidyl-prolyl cis/trans isomerase from Vibrio anguillarum (2015), Protein Expr. Purif., 110, 130-137 .